NAD(+) biosynthesis in Pseudomonas paraeruginosa (strain DSM 24068 / PA7) (Pseudomonas aeruginosa (strain PA7))

Class: Cofactor biosynthesis

Sub-pathway: deamido-NAD(+) from nicotinate D-ribonucleotide
Step 1 of 1: Probable nicotinate-nucleotide adenylyltransferase, gene nadD (PSPA7_1103), UniProt A6V0A4, EC 2.7.7.18
  nicotinate beta-D-ribonucleotide + ATP + H(+) = deamido-NAD(+) + diphosphate [RHEA:22860]
  Function: Catalyzes the reversible adenylation of nicotinate mononucleotide (NaMN) to nicotinic acid adenine dinucleotide (NaAD).
  Evidence for the pathway: by sequence model

Sub-pathway: NAD(+) from deamido-NAD(+) (ammonia route)
Step 1 of 1: NH(3)-dependent NAD(+) synthetase, gene nadE (PSPA7_5646), UniProt A6VD32, EC 6.3.1.5
  deamido-NAD(+) + NH4(+) + ATP = AMP + diphosphate + NAD(+) + H(+) [RHEA:21188]
  Evidence for the pathway: by sequence model

Sub-pathway: quinolinate from iminoaspartate
Step 1 of 1: Quinolinate synthase, gene nadA (PSPA7_4393), UniProt A6V9L0, EC 2.5.1.72
  iminosuccinate + dihydroxyacetone phosphate => quinolinate + phosphate + 2 H2O + H(+) [RHEA:25888]
  Cofactors: [4Fe-4S] cluster
  Location: Cytoplasm
  Function: Catalyzes the condensation of iminoaspartate with dihydroxyacetone phosphate to form quinolinate.
  Evidence for the pathway: by sequence model
